Relations of Homo sapiens LINGO1-AS1 in Comparative Toxicogenomics Database, through Pathway Commons

LINGO1-AS1 is affected by gold molecular entity [PMID 34973136].